Ortholog: erythrocyte-binding antigen 175
KEGG ortholog K13847
Symbol: EBA175

[Pathways]
Malaria (map05144)

[References]
Sim BK et al. Primary structure of the 175K Plasmodium falciparum erythrocyte binding antigen and identification of a peptide which elicits antibodies that inhibit malaria merozoite invasion. J Cell Biol 111:1877-84 (1990) PMID:2229177
